Pentose and glucuronate interconversion in Xanthomonas oryzae pv. oryzae (strain KACC10331 / KXO85)

Class: Carbohydrate metabolism

Member: Uronate isomerase, gene uxaC (XOO4427), UniProt Q9AM27, EC 5.3.1.12
  D-glucuronate = D-fructuronate [RHEA:13049]
  aldehydo-D-galacturonate = keto-D-tagaturonate [RHEA:27702]
  Evidence for the pathway: by sequence model
